A KEGG ortholog group

[Reactions catalysed]
  ATP + 6-Methylsalicylate + CoA <=> AMP + Diphosphate + 6-Methylsalicylyl-CoA (R11370)

[Pathways]
  Biosynthesis of enediyne antibiotics (map01059)
  Metabolic pathways (map01100)
  Biosynthesis of secondary metabolites (map01110)

[Modules]
  3,6-Dimethylsalicylyl-CoA biosynthesis, malonyl-CoA => 6-methylsalicylate => 3,6-dimethylsalicylyl-CoA (M00829)

[Functional classification]
  KEGG Orthology (KO) > Brite Hierarchies > Protein families: metabolism > Polyketide biosynthesis proteins
  Polyketide biosynthesis proteins > Polyketide tailoring proteins > Others

This ortholog is CoA ligase.
KEGG ortholog K21191
Symbol: mdpB2
EC: 6.2.1.-

[Cross-references]
  COG: COG1021

[References]
  Van Lanen SG et al. Characterization of the maduropeptin biosynthetic gene cluster from Actinomadura madurae ATCC 39144 supporting a unifying paradigm for enediyne biosynthesis. J Am Chem Soc 129:13082-94 (2007) doi:10.1021/ja073275o
  Ling J et al. Enediyne antitumor antibiotic maduropeptin biosynthesis featuring a C-methyltransferase that acts on a CoA-tethered aromatic substrate. J Am Chem Soc 132:12534-6 (2010) doi:10.1021/ja1050814
